OVOL2 acts upstream of the PRDM16-C/EBPbeta-PGC-1alpha-PPARgamma cascade and CIDEA-LXRalpha derepression controlling UCP1 in brown/beige adipocytes (Human)
Organism: Homo sapiens
Type: Gene Ontology causal activity model
Curated with GO AI HUB. Human: OVOL2 acts upstream of the PRDM16-C/EBPbeta-PGC-1alpha-PPARgamma cascade and CIDEA-mediated derepression of LXRalpha that control UCP1 in thermogenic adipocytes; replaces the multiple causally-upstream design of gomodel:6348a65d00002885.

Activities:
1. transcription regulator inhibitor activity, enabled by CIDEA [PMID 31563853]
   input: NR1H3 [PMID 31563853]
   occurs in: nucleus [PMID 31563853]
   part of: positive regulation of cold-induced thermogenesis [PMID 31563853]
   directly negatively regulates (-) step 2 (NR1H3 nuclear receptor activity) [PMID 31563853]
2. nuclear receptor activity, enabled by NR1H3 [PMID 31563853]
   input: UCP1 [PMID 31563853]
   occurs in: nucleus [PMID 31563853]
   part of: negative regulation of cold-induced thermogenesis [PMID 31563853]
   indirectly negatively regulates (-) step 8 (UCP1 proton transmembrane transporter activity) [PMID 31563853]
3. DNA-binding transcription repressor activity, RNA polymerase II-specific, enabled by OVOL2 [GO_REF:0000024]
   occurs in: nucleus [GO_REF:0000024]
   part of: positive regulation of cold-induced thermogenesis [GO_REF:0000024]
   is causally upstream of, positive effect (+) step 4 (PRDM16 transcription coactivator activity) [GO_REF:0000024]
4. transcription coactivator activity, enabled by PRDM16 [GO_REF:0000024]
   input: CEBPB [GO_REF:0000024]
   occurs in: nucleus [GO_REF:0000033]
   part of: positive regulation of brown fat cell differentiation (part of positive regulation of cold-induced thermogenesis) [GO_REF:0000024]
   directly positively regulates (+) step 5 (CEBPB DNA-binding transcription activator activity, RNA polymerase II-specific) [GO_REF:0000024]
5. DNA-binding transcription activator activity, RNA polymerase II-specific, enabled by CEBPB [GO_REF:0000024]
   input: PPARGC1A [GO_REF:0000024]
   occurs in: nucleus [GO_REF:0000024]
   part of: positive regulation of cold-induced thermogenesis [GO_REF:0000024]
   indirectly positively regulates (+) step 6 (PPARGC1A transcription coactivator activity) [GO_REF:0000024]
6. transcription coactivator activity, enabled by PPARGC1A [GO_REF:0000024]
   input: PPARG [GO_REF:0000024]
   occurs in: nucleus [GO_REF:0000024]
   part of: positive regulation of cold-induced thermogenesis [GO_REF:0000024]
   directly positively regulates (+) step 7 (PPARG nuclear receptor activity) [GO_REF:0000024]
7. nuclear receptor activity, enabled by PPARG [PMID 31563853]
   input: UCP1 [PMID 31563853]
   occurs in: nucleus [GO_REF:0000024]
   part of: positive regulation of cold-induced thermogenesis [PMID 31563853]
   indirectly positively regulates (+) step 8 (UCP1 proton transmembrane transporter activity) [PMID 31563853]
8. proton transmembrane transporter activity, enabled by UCP1 [PMID 24196960]
   occurs in: mitochondrial inner membrane [PMID 9054939]
   part of: cold-induced thermogenesis [GO_REF:0000024]

Gene products: CEBPB, CIDEA, NR1H3, OVOL2, PPARG, PPARGC1A, PRDM16, UCP1